Pathway figure: Genetic Basis of Growth Adaptation of Escherichia coli after Deletion of pgi, a Major Metabolic Gene
Paper: Genetic Basis of Growth Adaptation of Escherichia coli after Deletion of pgi, a Major Metabolic Gene. Pep Charusanti, et al. PLoS Genet. 2010 Nov;6(11):e1001186. PMC2973815, Figure 1

Caption: A. The gene pgi catalyzes the isomerization of glucose 6-phosphate to fructose 6-phosphate in upper glycolysis. Removal of this gene forces glycolytic flux through the pentose phosphate pathway, creating a redox imbalance due to excess NADPH production. B. The genes udhA and pntAB catalyze the interconversion of NAD/NADH and NADP/NADPH. UdhA is a soluble protein whereas PntAB is membrane-bound.
